Gene expression of Mkp3 ( FGF signaling pathway )

Organism: Homo sapiens
Source: INOH (Pathway Commons 12) MI0024051

References, PMID: 15704110

Steps in order:

Step 1. Translocation
Inputs: Mkp3 (IGS_0000040) (RNA) [nucleus]
Outputs: Mkp3 (IGS_0000040) (RNA) [cytosol]
References, PMID: 15704110
Leads to: step 2

Step 2. Translation
Template: Mkp3 (IGS_0000040) (RNA)
Product: Mkp3
Compartment: cytosol
Where:
  Mkp3: any of DUSP6
References, PMID: 15704110

Genes (2): DUSP6, IGS_0000040